MNXR186631: reaction in the MetaNetX namespace

Reaction: 4-methylthiobutanonitrile oxide + Flavin + H2O = 4-Methylthiobutanaldoxime + Reduced flavin + O2
Not balanced or not checked.
Compounds:
- 4-methylthiobutanonitrile oxide (MNXM1104980; seedM:cpd23389), C5H11NO2S, charge 0, SMILES CSCCCC[N+](=O)[O-]
- Flavin (MNXM729101; seedM:cpd11630), C12H9N4O2*, charge 0, SMILES [*]N1C2=CC(C)=C(C)C=C2N=C2C(=O)NC(=O)N=C21
- H2O (WATER; mnx:WATER), H2O, charge 0, SMILES [H]O[H]
- 4-Methylthiobutanaldoxime (MNXM722851; keggC:C17241), C5H11NOS, charge 0, SMILES CSCCC/C=N/O
- Reduced flavin (MNXM728242; seedM:cpd21035), C12H11N4O2*, charge 0, SMILES [*]N1C2=CC(C)=C(C)C=C2NC2C(=O)NC(=O)N=C21
- O2 (MNXM735438; chebi:15379), O2, charge 0, SMILES O=O

The same reaction in each source database:
- ModelSEED rxn46000: O2 + 4-Methylthiobutanaldoxime + Reduced flavin = H2O + 2 H+ + Flavin + 4-methylthiobutanonitrile oxide
